bufexamac
Type: synthetic organic, approved drug

Targets:
- histone deacetylase 10 [HDAC10] (inhibitor, inhibition; pKd 4.9; human; PMID 21258344)
- histone deacetylase 6 [HDAC6] (inhibitor, inhibition; pKd 5.0; human; PMID 21258344)